Histidine metabolism in Shigella boydii CDC 3083-94
Subsystem of iSbBS512_1146, a genome-scale metabolic model of Shigella boydii CDC 3083-94. It holds 1 reaction.

1. Urocanase (URCN), EC 4.2.1.49
   H2O + Urocanate → 4-Imidazolone-5-propanoate  (cytosol) Closed in the default model.